Eicosapentaenoic acid (cpd03851) in ModelSEED biochemistry

formula C20H29O2, charge -1, mass 301.0; SMILES CC/C=C\C/C=C\C/C=C\C/C=C\C/C=C\CCCC(=O)[O-]; InChIKey JAZBEHYOTPTENJ-JLNKQSITSA-M

Synonyms: (5Z,8Z,11Z,14Z,17Z)-Eicosapentaenoate; (5Z,8Z,11Z,14Z,17Z)-Eicosapentaenoic acid; (5Z,8Z,11Z,14Z,17Z)-Icosapentaenoic acid; (5Z,8Z,11Z,14Z,17Z)-eicosapentaenoate; (5Z,8Z,11Z,14Z,17Z)-icosa-5,8,11,14,17-pentaenoate; (5Z,8Z,11Z,14Z,17Z)-icosapentaenoate; (5Z,8Z,11Z,14Z,17Z)-icosapentaenoic acid; (EPA

KEGG C06428; MetaCyc 5Z8Z11Z14Z17Z-EICOSAPENTAENOATE; ChEBI 58562

Formed in:
- H2O + (5Z,8Z,11Z,14Z,17Z)-Icosapentaenoyl-CoA => CoA + H+ + Eicosapentaenoic acid (rxn11714, EC 3.1.2.2)
- O2 + Arachidonate + Donor-H2 <=> 2 H2O + Eicosapentaenoic acid + Acceptor (rxn23158)
- O2 + eicosatetraenoate + Donor-H2 <=> 2 H2O + Eicosapentaenoic acid + Acceptor (rxn24842, EC 1.14.19.-)
- H2O + NADP + eicosanal <=> NADPH + 12 H+ + Eicosapentaenoic acid (rxn36347, EC 1.2.1.5)
- H2O + NAD + eicosanal <=> NADH + 12 H+ + Eicosapentaenoic acid (rxn36348, EC 1.2.1.5)
- H2O + eicosapentaenoyl CoA => CoA + H+ + Eicosapentaenoic acid (rxn37727, EC 3.1.2.2)
- H2O + CPD-17282 <=> 2 H+ + Eicosapentaenoic acid + RH (rxn43108)
- 13 NADPH + Acetyl-CoA + 21 H+ + 9 Malonyl-CoA <=> 8 H2O + 13 NADP + 10 CoA + 9 CO2 + Eicosapentaenoic acid (rxn47527)
- H2O + (5Z,8Z,11Z,14Z,17Z-eicosapentaenoyl) ethanolamine <=> Aminoethanol + Eicosapentaenoic acid (rxn50402)
- H2O [inside] + ATP [inside] + Eicosapentaenoic acid [inside] => ADP [inside] + Phosphate [inside] + H+ [inside] + Eicosapentaenoic acid [outside] (rxn56378)
Consumed in:
- Eicosapentaenoic acid <=> (5Z,7E,9E,14Z,17Z)-Eicosapentaenoate (rxn04363, EC 5.3.3.13)
- ATP + CoA + Eicosapentaenoic acid <=> PPi + AMP + eicosapentaenoyl CoA (rxn23286, EC 6.2.1.3)
- NADPH + 2 H+ + Eicosapentaenoic acid => H2O + NADP + Abietal (rxn36349, EC 1.2.1.5)
- NADH + 2 H+ + Eicosapentaenoic acid => H2O + NAD + Abietal (rxn36350, EC 1.2.1.5)
- NADPH + 2 H+ + Eicosapentaenoic acid => H2O + NADP + levopimaradienal (rxn36351, EC 1.2.1.5)
- NADH + 2 H+ + Eicosapentaenoic acid => H2O + NAD + levopimaradienal (rxn36352, EC 1.2.1.5)
- NADPH + 2 H+ + Eicosapentaenoic acid => H2O + NADP + neoabietadienal (rxn36353, EC 1.2.1.5)
- NADH + 2 H+ + Eicosapentaenoic acid => H2O + NAD + neoabietadienal (rxn36354, EC 1.2.1.5)
- NADPH + 2 H+ + Eicosapentaenoic acid => H2O + NADP + Palustradienal (rxn36355, EC 1.2.1.5)
- NADH + 2 H+ + Eicosapentaenoic acid => H2O + NAD + Palustradienal (rxn36356, EC 1.2.1.5)
- NADPH + Eicosapentaenoic acid => H2O + NADP + dehydroabietadienal (rxn36357, EC 1.2.1.5)
- NADH + Eicosapentaenoic acid => H2O + NAD + dehydroabietadienal (rxn36358, EC 1.2.1.5)
- NADPH + 2 H+ + Eicosapentaenoic acid => H2O + NADP + Isopimaradienal (rxn36359, EC 1.2.1.5)
- NADH + 2 H+ + Eicosapentaenoic acid => H2O + NAD + Isopimaradienal (rxn36360, EC 1.2.1.5)
- O2 + Eicosapentaenoic acid + Donor-H2 <=> H2O + 18R-HEPE + Acceptor (rxn40836)
- O2 + Eicosapentaenoic acid + reduced [NADPH--hemoprotein reductase] <=> H2O + H+ + 17,18-epoxy-(5Z,8Z,11Z,14Z)-eicosatetraenoate + oxidized [NADPH--hemoprotein reductase] (rxn51061)
- O2 + Eicosapentaenoic acid + reduced [NADPH--hemoprotein reductase] <=> H2O + H+ + 17R,18S-Epoxy-5Z,8Z,11Z,14Z-icosatetraenoic acid + oxidized [NADPH--hemoprotein reductase] (rxn51062)
- O2 + Eicosapentaenoic acid + reduced [NADPH--hemoprotein reductase] <=> H2O + H+ + (17S,18R)-epoxy-(5Z,8Z,11Z,14Z)-eicosatetraenoate + oxidized [NADPH--hemoprotein reductase] (rxn51063)
- O2 + Eicosapentaenoic acid + reduced [NADPH--hemoprotein reductase] <=> H2O + H+ + 19-hydroxy-(5Z,8Z,11Z,14Z,17Z)-eicosapentaenoate + oxidized [NADPH--hemoprotein reductase] (rxn51064)
- O2 + Eicosapentaenoic acid + reduced [NADPH--hemoprotein reductase] <=> H2O + H+ + 20-hydroxy-(5Z,8Z,11Z,14Z,17Z)-eicosapentaenoate + oxidized [NADPH--hemoprotein reductase] (rxn51065)
- O2 + Eicosapentaenoic acid => (5Z,7Z,8Z,10E,14Z,17Z)-12-hydroperoxyeicosapentaenoate (rxn51373)
- O2 + Eicosapentaenoic acid => 12S-HpEPE (rxn52678)
- O2 + 2 H+ + Eicosapentaenoic acid + Donor-H2 <=> H2O + 18R-HEPE + Sulfur-Acceptors (rxn52699)
- O2 + 2 H+ + Eicosapentaenoic acid + Donor-H2 <=> H2O + Sulfur-Acceptors + (15R)-hydroxy-(5Z,8Z,11Z,13E,17Z)-eicosapentaenoate (rxn52700)
- O2 + 2 H+ + Eicosapentaenoic acid + Donor-H2 <=> H2O + Sulfur-Acceptors + (15S)-hydroxy-(5Z,8Z,11Z,13E,17Z)-eicosapentaenoate (rxn52910)
- O2 + 2 H+ + Eicosapentaenoic acid + Donor-H2 <=> H2O + Sulfur-Acceptors + (18S)-hydroxy-(5Z,8Z,11Z,14Z,16E)-eicosapentaenoate (rxn52911)
- 2 O2 + Eicosapentaenoic acid => prostaglandin G3 (rxn52959)
- O2 + 2 H+ + Eicosapentaenoic acid + Donor-H2 <=> H2O + Sulfur-Acceptors + (11R)-hydroxy-(5Z,8Z,12E,14Z,17Z)-eicosapentaenoate (rxn53026)
- O2 + Eicosapentaenoic acid => 8-hydroperoxy-(5Z,9E,11Z,14Z,17Z)-eicosapentaenoate (rxn53127)
- O2 + Eicosapentaenoic acid => (8R)-hydroperoxy-(5Z,9E,11Z,14Z,17Z)-eicosapentaenoate (rxn53145)
- O2 + Eicosapentaenoic acid + reduced [NADPH--hemoprotein reductase] <=> H2O + H+ + 8,9-epoxy-(5Z,11Z,14Z,17Z)-eicosatetraenoate + oxidized [NADPH--hemoprotein reductase] (rxn53272)
- O2 + Eicosapentaenoic acid + reduced [NADPH--hemoprotein reductase] <=> H2O + H+ + 11,12-epoxy-(5Z,8Z,14Z,17Z)-eicosatetraenoate + oxidized [NADPH--hemoprotein reductase] (rxn53273)
- O2 + Eicosapentaenoic acid + reduced [NADPH--hemoprotein reductase] <=> H2O + H+ + 14,15-epoxy-(5Z,8Z,11Z,17Z)-eicosatetraenoate + oxidized [NADPH--hemoprotein reductase] (rxn53274)
- O2 + Eicosapentaenoic acid => 5-hydroperoxy-(6E,8Z,11Z,14Z,17Z)-eicosapentaenoate (rxn55288)
- ATP + CoA + Eicosapentaenoic acid <=> PPi + AMP + (5Z,8Z,11Z,14Z,17Z)-Icosapentaenoyl-CoA (rxn56411)
- O2 + Eicosapentaenoic acid + Reduced flavin <=> H2O + H+ + Flavin + 17,18-epoxy-(5Z,8Z,11Z,14Z)-eicosatetraenoate (rxn57284)
- O2 + Eicosapentaenoic acid => leukotriene B5 (rxn57292)
- O2 + Eicosapentaenoic acid + Donor-H2 <=> H2O + Acceptor + 9-HEPE (rxn57665)
- O2 + Eicosapentaenoic acid => 15(S)-HpEPE (rxn58225)
- O2 + Eicosapentaenoic acid + Reduced flavin <=> H2O + H+ + Flavin + (17S,18R)-epoxy-(5Z,8Z,11Z,14Z)-eicosatetraenoate (rxn58509)
- 2 O2 + Eicosapentaenoic acid + Donor-H2 <=> H2O + Acceptor + prostaglandin H3 (rxn59028)
- O2 + Eicosapentaenoic acid + Donor-H2 <=> H2O + Acceptor + 18-HEPE (rxn59438)
- O2 + Eicosapentaenoic acid + Reduced flavin <=> H2O + H+ + Flavin + 14,15-epoxy-(5Z,8Z,11Z,17Z)-eicosatetraenoate (rxn59452)
- O2 + Eicosapentaenoic acid + Donor-H2 <=> H2O + Acceptor + 8-HEPE (rxn59619)
- O2 + Eicosapentaenoic acid => 5(S)-HpEPE (rxn60238)
- O2 + Eicosapentaenoic acid + Donor-H2 <=> H2O + Acceptor + 11-HEPE (rxn60385)